EC 3.3.2.2: lysoplasmalogenase

Reaction catalysed:
- a 1-O-(1Z-alkenyl)-sn-glycero-3-phosphocholine + H2O = a 2,3-saturated aldehyde + sn-glycerol 3-phosphocholine
- a 1-O-(1Z-alkenyl)-sn-glycero-3-phosphoethanolamine + H2O = a 2,3-saturated aldehyde + sn-glycero-3-phosphoethanolamine
Other names: alkenylglycerophosphocholine hydrolase; alkenylglycerophosphoethanolamine hydrolase
Comments:
- Lysoplasmalogenase is specific for the sn-2-deacylated (lyso) form of plasmalogen and catalyzes hydrolytic cleavage of the vinyl ether bond, releasing a fatty aldehyde and sn-glycero-3-phosphocholine or sn-glycero-3-phosphoethanolamine.
- Formerly EC 3.3.2.5.
Class: Hydrolases (EC 3.-.-.-) > Acting on ether bonds (EC 3.3.-.-) > Ether hydrolases (EC 3.3.2.-)
Rhea reactions: a 1-O-(1Z-alkenyl)-sn-glycero-3-phosphoethanolamine + H2O = a 2,3-saturated aldehyde + sn-glycero-3-phosphoethanolamine (RHEA:16905); a 1-O-(1Z-alkenyl)-sn-glycero-3-phosphocholine + H2O = a 2,3-saturated aldehyde + sn-glycerol 3-phosphocholine (RHEA:22544)

Swiss-Prot proteins (12 in 9 organisms):
- Bos taurus (Bovine): TMEM86A (Q3MHQ7), TMEM86B (Q3T0W0)
- Homo sapiens (Human): TMEM86A (Q8N2M4), TMEM86B (Q8N661)
- Legionella pneumophila subsp. pneumophila (strain Philadelphia 1 / ATCC 33152 / DSM 7513): lpg1991 (Q5ZU17)
- Mus musculus (Mouse): Tmem86a (Q9D8N3), Tmem86b (Q497J1)
- Mycobacterium bovis (strain ATCC BAA-935 / AF2122/97): BQ2027_MB1436 (P64838)
- Mycobacterium tuberculosis (strain ATCC 25618 / H37Rv): Rv1401 (P9WG51)
- Mycobacterium tuberculosis (strain CDC 1551 / Oshkosh): MT1445 (P9WG50)
- Rattus norvegicus (Rat): Tmem86b (B0BNF0)
- Sus scrofa (Pig): TMEM86B (F1RMN2)
